MNXR107328: thiamin:oxygen 5-oxidoreductase

Reaction: H(+) + thiamine acetate + 2 H2O2 = thiamine + 2 O2 + H2O
Mass and charge balanced.
EC numbers: 1.1.3.23 (thiamine oxidase)

The same reaction in each source database:
- KEGG R02132 (thiamin:oxygen 5-oxidoreductase): Thiamine + 2 Oxygen + H2O <=> Thiamine acetic acid + 2 Hydrogen peroxide
- MetaCyc THIAMIN-OXIDASE-RXN: thiamine + H2O + 2 dioxygen => H+ + thiamine acetate + 2 hydrogen peroxide
- Rhea 21280: thiamine + 2 O2 + H2O = thiamine acetate + 2 H2O2 + H(+)
- ModelSEED rxn01536 (Thiamin:oxygen 5-oxidoreductase; R02132; thiamin dehydrogenase; thiamin:oxygen 5-oxidoreductase; thiamine dehydrogenase; thiamine oxidase; thiamine:oxygen 5-oxidoreductase): H2O + 2 O2 + Thiamin = 2 H2O2 + H+ + Thiamin acetic acid
